A drug

## Properties
- Formula: C4H2O4. Fe
- Exact mass: 169.9302
- Mol weight: 169.90

## Efficacy
- Anti-anemic, Hematinic, Supplement (iron)

## Class
- Blood modifier agent
- DG01694  Iron preparation

Name of this drug: Ferrous fumarate (JAN/USP)
KEGG drug D01194
Also called: Feostat (TN); Ferrum (TN)

## Classification
- Anatomical Therapeutic Chemical (ATC) classification > B BLOOD AND BLOOD FORMING ORGANS > B03 ANTIANEMIC PREPARATIONS > B03A IRON PREPARATIONS > B03AA Iron bivalent, oral preparations > B03AA02 Ferrous fumarate
- Classification of Japanese OTC drugs > Agents for circulatory system and blood > 24 Anemia drugs
- Risk category of Japanese OTC drugs > Second-class OTC drugs > Inorganic and organic chemicals > Ferrous fumarate
- Drug groups > Blood modifier agent > DG01694  Iron preparation

## Comment
- ATC code: B03AA02

## Cross-references
- CAS: 141-01-5
- PubChem: 7848257
- ChEBI: 31607
- LigandBox: D01194
- NIKKAJI: J5.800I
